TRNA-queuosine biosynthesis in Bacillus mycoides (strain KBAB4) (Bacillus weihenstephanensis)

Class: tRNA modification

Member: S-adenosylmethionine:tRNA ribosyltransferase-isomerase, gene queA (BcerKBAB4_4265), UniProt A9VIP4, EC 2.4.99.17
  7-aminomethyl-7-carbaguanosine(34) in tRNA + S-adenosyl-L-methionine = epoxyqueuosine(34) in tRNA + adenine + L-methionine + 2 H(+) [RHEA:32155]
  Location: Cytoplasm
  Evidence for the pathway: by sequence model
Member: NADPH-dependent 7-cyano-7-deazaguanine reductase, gene queF (BcerKBAB4_1259), UniProt A9VKS1, EC 1.7.1.13
  7-aminomethyl-7-carbaguanine + 2 NADP(+) = 7-cyano-7-carbaguanine + 2 NADPH + 3 H(+) [RHEA:13409]
  Location: Cytoplasm
  Evidence for the pathway: by sequence model
Member: Queuine tRNA-ribosyltransferase, gene tgt (BcerKBAB4_4264), UniProt A9VIP3, EC 2.4.2.29
  7-aminomethyl-7-carbaguanine + guanosine(34) in tRNA = 7-aminomethyl-7-carbaguanosine(34) in tRNA + guanine [RHEA:24104]
  Cofactors: Zn(2+)
  Function: Catalyzes the base-exchange of a guanine (G) residue with the queuine precursor 7-aminomethyl-7-deazaguanine (PreQ1) at position 34 (anticodon wobble position) in tRNAs with GU(N) anticodons (tRNA-Asp, -Asn, -His and -Tyr). Catalysis occurs through a double-displacement mechanism. The nucleophile active site attacks the C1' of nucleotide 34 to detach the guanine base from the RNA, forming a covalent enzyme-RNA intermediate. The proton acceptor active site deprotonates the incoming PreQ1, allowing a nucleophilic attack on the C1' of the ribose to form the product. After dissociation, two additional enzymatic reactions on the tRNA convert PreQ1 to queuine (Q), resulting in the hypermodified nucleoside queuosine (7-(((4,5-cis-dihydroxy-2-cyclopenten-1-yl)amino)methyl)-7-deazaguanosine).
  Evidence for the pathway: by sequence model
